Relations of Homo sapiens LINC01187 in Comparative Toxicogenomics Database, through Pathway Commons

LINC01187 is affected by Aflatoxin B2 alpha [PMID 30157460]; aflatoxin B1 [PMID 30157460]; benzo[a]pyrene [PMID 30157460]; benzo[e]pyrene [PMID 30157460]; methapyrilene [PMID 30157460].